MNXR186160: reaction in the MetaNetX namespace

Reaction: hydroxyacetone + Reduced flavin + O2 = methylglyoxal + Flavin + 2 H2O
Not balanced or not checked.
Compounds:
- hydroxyacetone (MNXM1744; chebi:27957), C3H6O2, charge 0, SMILES CC(=O)CO
- Reduced flavin (MNXM728242; seedM:cpd21035), C12H11N4O2*, charge 0, SMILES [*]N1C2=CC(C)=C(C)C=C2NC2C(=O)NC(=O)N=C21
- O2 (MNXM735438; chebi:15379), O2, charge 0, SMILES O=O
- methylglyoxal (MNXM310; chebi:17158), C3H4O2, charge 0, SMILES CC(=O)C=O
- Flavin (MNXM729101; seedM:cpd11630), C12H9N4O2*, charge 0, SMILES [*]N1C2=CC(C)=C(C)C=C2N=C2C(=O)NC(=O)N=C21
- H2O (WATER; mnx:WATER), H2O, charge 0, SMILES [H]O[H]

The same reaction in each source database:
- ModelSEED rxn45194: O2 + Acetol + Reduced flavin = 2 H2O + H+ + 2-Oxopropanal + Flavin
